Pathway figure: Genetic Profile of Adenomatoid Odontogenic Tumor and Ameloblastoma. A Systematic Review
Paper: Genetic Profile of Adenomatoid Odontogenic Tumor and Ameloblastoma. A Systematic Review. Constanza Marín, et al. Front Oral Health. 2021;2:767474. PMC8757772, F3

Caption: Constitutive and oncogenic activation of MAPK/ERK pathway. In (A), several growth factors, hormones, and cytokines activate the receptor tyrosine-kinase (RTK) favoring the constitutive activation of RAS by switching GDP-GTP toward the activate state. The downstream signaling is regulated by RAS-GTP and additional proteins that are not shown in this figure. Ras activates BRAF which facilitates the phosphorylation of MEK, which in turn allows the phosphorylation and activation of ERK. The resulting signaling cascade culminates with translocation of ERK to the nucleus, and the activation of transcription factors that result in the expression of genes related to proliferation, differentiation, and survival. In (B,C), in the presence of oncogenic BRAF and KRAS, respectively, the constitutive activation is independent of extracellular factors and does not respond to biochemical signals that would normally regulate the activity. Adapted from “Vemurafenib in Oncogenic BRAF Signaling Pathway in Melanoma,” by BioRender.com (2021). Retrieved from: https://app.Biorender.com/biorender-templates.
